SynGO synapse annotation of Dpp6
Organism: Mus musculus
Type: Gene Ontology causal activity model
Rationale: Figure 2A-B: A-Type K+ Current Density Gradient Is Abolished in DPP6-KO CA1 Dendrites. In panel A&B, authors show that DPP6-KO mice lack a dendritic A-type K+ current gradient using dendritic patch clamp recordings in (A) CA1 pyramidal neurons in acute hippocampal slices and (B) in cell-attached recordings from CA1 dendrites. Figure 2C-G: Kv2.4 recruitment to the distal dendrites is reduced in DPP6-KO mice compared to WT. This is demonstrated using (C-D) western blot of WT and DPP6-KO slices, (E-F) immunohistochemical labelling in sagittal hippocampal slices of WT and DPP6-KO mice, and (G) immunogold localization of Kv4.2 in the CA1 stratum radiatum of the hippocampus of WT and DPP6-KO mice Figure 5: current clamp experiments in dendritic whole-cell recordings of CA1 hippocampal neurons show that dendritic excitability is enhanced in DPP6-KO CA1 pyramidal neurons by demonstrating that in (A) back-propagating action potentials recorded in distal CA1 DPP6-KO dendrites were larger in amplitude than those recorded in dendrites from WT mice and in (C) that bAP amplitude exhibits a relatively small activity-dependent decrease in DPP6-KO. Figure 7: The pike-timing window for LTP Induction Is extended in DPP6-KO Mice, shown in: (E) an LTP magnitude - timing plot revealed that an expanded time window for LTP induction exists in DPP6-KO mice, (G) Compared with WT, DPP6-KO mice exhibited relatively larger single-burst integrals in the 36-40 and 41-45 ms time windows, indicating an extension of the spike-timing window of LTP induction. Given the demonstrated regulatory activity of DPP6 over the Kv2.4 channel, which influences the postsynaptic membrane potential, combined with the changes on dendritic excitability in the DPP6-KO model, the GO-term 'regulation of postsynaptic membrane potential' was selected.. Experimental description: "A targeting vector was "knocked in" to the DPP6 locus via homologous recombination. Resulting mice were then crossed with mice expressing Cre-recombinase in germline cells causing recombination between the loxP sites flanking exon 2 and loss of the intervening genomic sequence" "Hippocampal slices (250 μm thick) were prepared from 6- to 8-week-old male B6 WT and DPP6-KO mice" Antibody production (from Clark et al., 2008): "The extracellular domain of human DPP6-L (residues 117-865) was cloned into the pAcGP67A vector (Pharmingen) in frame with the gp67 secretion sequence. A His10 tag was added at the C terminus for affinity purification. The purified recombinant DPP6 protein was injected into rabbits for the generation of polyclonal antibodies" "PCR genotyping was performed using standard methods with primers DPP6F1 5'-TCGCTCTTGGCAGTCTGAA-3' and DPP6B1 5'-AATAGTATCATGAAATCCAGAACC-3' to yield PCR products of 377 bp for WT and 135 bp for KO alleles."
Gene products: Dpp6

Annotated activities:
1. activity of Dpp6 [cell fractionation, cell-based assay, electron microscopy, electrophysiology assay, immunodetection assay, knockout, microscopy, patch-clamp recording, qualitative western immunoblotting: PMID 21943606]
   part of: regulation of postsynaptic membrane potential (occurs in hippocampal formation) [PMID 21943606]